# Orthorubulavirus/Pararubulavirus RNA-directed RNA polymerase L
KEGG ortholog K26132
Symbol: L
EC: 2.7.7.48, 3.6.1.-, 2.7.7.88, 2.1.1.375
